HSPBP1 (Homo sapiens): relations recorded in Comparative Toxicogenomics Database
Gene-to-gene relations here were derived automatically, often by joining two papers through a shared chemical. They need not mean that one gene acts on the other.

HSPBP1 has its expression controlled by INS [PMID 28628672].
HSPBP1 has its state changed by OGA.
HSPBP1 is affected by 3-isobutyl-1-methyl-7H-xanthine [PMID 28628672]; acrolein [PMID 32699268]; aflatoxin B1 [PMID 28458013]; alpha-pinene [PMID 32699268]; aristolochic acid A [PMID 33212167]; atrazine [PMID 22378314, 31315571]; benzo[a]pyrene [PMID 27901495]; bisphenol A [PMID 34186270]; bisphenol F [PMID 28628672]; caffeine [PMID 35688186]; dexamethasone [PMID 28628672]; doxorubicin [PMID 29803840]; enzyme inhibitor [PMID 23301498]; indometacin [PMID 28628672]; ivermectin [PMID 32959892]; ozone [PMID 32699268]; paracetamol [PMID 22230336]; valproic acid [PMID 29154799]; volatile organic compound [PMID 32699268].